TNF signaling
Signed pathway graph from Reactome. Organism: Homo sapiens.
Genes (7): CASP8, FADD, RIPK1, TNF, TNFRSF1A, TRADD, TRAF2

- TNF-alpha:TNF-R1:TRAPP:RIP1:TRAF2 Complex is a complex of RIPK1, TNF-alpha:TNF-R1 complex, TRADD, TRAF2
- TRAF2:TRADD:RIP1 Complex is a complex of TNF-alpha:TNF-R1:TRAPP:RIP1:TRAF2 Complex
- TRAF2:TRADD:RIP1:FADD is a complex of TRAF2:TRADD:RIP1 Complex, FADD
- TRADD:TRAF2:RIP1:FADD:Capase-8 Complex is a complex of CASP8, TRAF2:TRADD:RIP1:FADD
- TNF-alpha:TNF-R1 complex is a complex of TNF-alpha:TNF-R1:TRAPP:RIP1:TRAF2 Complex, TNFRSF1A, TNF